14,15-EET (cpd10468) in ModelSEED biochemistry

formula C20H31O3, charge -1, mass 319.0; SMILES CCCCCC1OC1C/C=C\C/C=C\C/C=C\CCCC(=O)[O-]; InChIKey JBSCUHKPLGKXKH-ILYOTBPNSA-M

Synonyms: (+/-)14,15-EET; (5Z,8Z,11Z)-13-(3-pentyloxiran-2-yl)trideca-5,8,11-trienoate; (5Z,8Z,11Z)-14,15-Epoxyeicosa-5.8.11-trienoic acid; (5Z,8Z,11Z)-14,15-Epoxyicosa-5.8.11-trienoic acid; 14,15-EpETrE(1-); 14,15-epoxy-(5Z,8Z,11Z)-eicosatrienoate; 14,15-epoxy-(5Z,8Z,11Z)-icosatrienoate; 14,15-epoxyarachidonate

KEGG C14771; MetaCyc CPD-20537; ChEBI 84024

Formed in:
- NADPH + O2 + H+ + Arachidonate => H2O + NADP + 14,15-EET (rxn04854, EC 1.14.14.1)
- O2 + Arachidonate + Reduced flavin <=> H2O + H+ + 14,15-EET + Flavin (rxn45228)
- O2 + Arachidonate + reduced [NADPH--hemoprotein reductase] <=> H2O + H+ + 14,15-EET + oxidized [NADPH--hemoprotein reductase] (rxn53157)
Consumed in:
- H2O + 14,15-EET <=> 14,15-DHET (rxn04911, EC 3.3.2.10)
- ATP + CoA + 14,15-EET <=> PPi + AMP + 14,15-epoxy-(5Z,8Z,11Z)-eicosatrienoyl-CoA (rxn53239)
- O2 + 14,15-EET + reduced [NADPH--hemoprotein reductase] <=> H2O + H+ + 20-hydroxy-14,15-epoxy-(5Z,8Z,11Z)-eicosatrienoate + oxidized [NADPH--hemoprotein reductase] (rxn53532)